hsa-miR-3127-3p
Mus musculus, miRTarBase

Content: experimentally tested microRNA to target interactions; genes are those of the organism named

Weak evidence from HITS-CLIP聽, PMID 24038734 (1):
Ankle1
